SynGO synapse annotation of Adrb1
GO-CAM causal activity model. Organism: Mus musculus.
Rationale: ADRB1 was detected in Liquid chromatography-mass spectrometry results of LDCVs. Figure 3B: Post-embedding immunogold (inset) staining against ADRB1 displays localisation on the surface of LDCV. Figure 3A and S2D: ADRB1 immunoreaction was present on LDCVs and did not colocalise with SP or CGRP (DCV markers) indicating that LDCVs might have another subset that does not have SP or CGRP. 18/01/2021 Dnyanada: The paper does not provide any information on the specificity of the antibody used.. Experimental description: No mention of mouse strain used ...Authors were contacted for retrieving this information (15/05/2020 Dnyanada, [e-mail address])

Annotated activities:
1. activity of Adrb1 [cell fractionation, electron microscopy, immunodetection assay, mass spectrometry, wide-field fluorescence microscopy: PMID 21321602]
   occurs in: neuronal dense core vesicle (part of spinal cord) [PMID 21321602]

Gene products: Adrb1